An enzyme

The enzyme described above: Transferred to 3.4.23.15
EC 3.4.4.15
Class: Hydrolases > Acting on peptide bonds (peptidases) > Peptidyl peptide hydrolases (deleted sub-subclass)

[Comment]
Transferred entry: renin. Now EC 3.4.23.15, renin

[History]
EC 3.4.4.15 created 1961, deleted 1972
